Heme A biosynthesis in Rickettsia bellii (strain OSU 85-389)

Class: Porphyrin-containing compound metabolism

Sub-pathway: heme A from heme O
Step 1 of 1: Heme A synthase, gene ctaA (A1I_06525), UniProt A8GXM1, EC 1.17.99.9
  Fe(II)-heme o + 2 A + H2O => Fe(II)-heme a + 2 AH2 [RHEA:63388]
  Cofactors: heme b
  Location: Cell membrane; Multi-pass membrane protein
  Evidence for the pathway: by sequence model
